SS18: pathway-derived functional interactions
Reactome functional interaction network. Organism: Homo sapiens.

- SS18 acts on [catalysis] H3-3A, H3C1, H3C15, H4C1.
- SS18 is acted on by [expression control] EP300.
- SS18 is functionally linked, without direction, to [same complex, shared input] ARID1A, ARID1B, BICRA, BICRAL, BRD9, C19ORF84, CHD3, CHD4, DNMT3A, DNMT3L, DPF1, DPF2, DPF3, HDAC1, HDAC2, MBD3, MITF, MTA1, MTA2, MTA3, PHF10, PIWIL4, RBBP4, RBBP7, SMARCA2, SMARCB1, SMARCC1, SMARCC2, SMARCD1, SMARCD2, SMARCD3, SMARCE1, SPOCD1.
- SS18 is functionally linked, without direction, to [same complex] ACTB, ACTL6A, BCL11A, BCL11B, BCL7A, BCL7B, BCL7C, SMARCA4.
- SS18 is functionally linked, without direction, to [same reaction] IRF4, USF1.
- SS18 is functionally linked, without direction, to [shared input] ACTL6B, SS18L1.